cyclosporin H
Mus musculus, Comparative Toxicogenomics Database, MeSH C050025

Cyclosporin H results in increased activity of protein:
- Nr3c1 (PMID 15697228)

Interactions in context:
- cyclosporin H inhibits the reaction [TNFSF11 protein results in increased expression of ACP5 protein] (PMID 15207740)

Effects on cell and tissue processes:
- cyclosporin H inhibits the reaction [CSF2 protein results in decreased apoptotic process], in Eosinophils (PMID 9430427)
- cyclosporin H inhibits the reaction [IL5 protein results in decreased apoptotic process], in Eosinophils (PMID 9430427)
